Autophagy Pathway Is Required for IL-6 Induced Neuroendocrine Differentiation and Chemoresistance of Prostate Cancer LNCaP Cells
Autophagy Pathway Is Required for IL-6 Induced Neuroendocrine Differentiation and Chemoresistance of Prostate Cancer LNCaP Cells. Pei-Ching Chang, et al. PLoS One. 2014;9(2):e88556. PMC3925144, Figure 11

Based on our data, autophagy is essential for PCa cells NED and serves a cytoprotective role in NE differentiated PCa cells. IL-6 induces autophagy-dependent NED through activation AMPK/mTOR pathway and down-modulation of REST. Activation of AMPK inhibits mTOR, a key inhibitor of autophagy, which in-turn activates autophagy pathway. Down-modulation of REST level relieves gene silencer REST-mediated transcriptional repression as part of a relay mechanism found in IL-6 induced autophagy.
